Type: synthetic organic

Targets:
1. CB2 receptor [CNR2] (agonist, full agonist, selective; pKi 7.6; human; PMID 10588688)
2. Glycine Receptor (All subtypes) (subunit-specific, inhibition; pIC50 6.0-7.0; α3>α2>α1; PMID 18755158)
3. glycine receptor α1 subunit [GLRA1] (antagonist, selective; human; weak inhibition)
4. glycine receptor α2 subunit [GLRA2] (antagonist, selective; pIC50 6.0; human)
5. glycine receptor α3 subunit [GLRA3] (antagonist, selective; pIC50 7.0; human)

Ligand: onternabez